Data on one enzyme class from the literature (BRENDA)
Reaction: propanoyl-CoA + NAD+ = acryloyl-CoA + NADH + H+
Substrates and products in Clostridium kluyveri: (E)-2-butenoate + methyl viologen -> ? (less than 2% activity of that with ethyl vinyl ketone) [Sedlmeier 1985]; (E)-2-butenoyl-CoA + methyl viologen -> ? (second best substrate, 45% activity compared to acryloyl-CoA) [Sedlmeier 1985]; 1-penten-3-one + methyl viologen -> ? (less than 2% activity of that with ethyl vinyl ketone) [Sedlmeier 1985]; 2-cyclohexen-1-one + methyl viologen -> ? (less than 2% activity of that with ethyl vinyl ketone) [Sedlmeier 1985]; 2-methylacrolein + methyl viologen -> ? (less than 2% activity of that with ethyl vinyl ketone) [Sedlmeier 1985]; 4-phenyl-3-buten-2-one + methyl viologen -> ? (less than 2% activity of that with ethyl vinyl ketone) [Sedlmeier 1985]; acrolein + methyl viologen -> ? [Sedlmeier 1985]; acrylic acid + methyl viologen -> ? (less than 2% activity of that with ethyl vinyl ketone) [Sedlmeier 1985]; acryloyl-CoA + methyl viologen -> ? (best substrate) [Sedlmeier 1985]; butyryl-CoA + 2,6-dichlorophenolindophenol -> ? (about 1% of the reduction rate of (E)-2-butenoyl-CoA and methyl viologen) [Sedlmeier 1985]; diethyl ketone + methyl viologen -> ? (less than 2% activity of that with ethyl vinyl ketone) [Sedlmeier 1985]; ethyl acrylate + methyl viologen -> ? (less than 2% activity of that with ethyl vinyl ketone) [Sedlmeier 1985]; ethyl vinyl ketone + methyl viologen -> ? [Sedlmeier 1985]; methyl propenyl ketone + methyl viologen -> ? (less than 2% activity of that with ethyl vinyl ketone) [Sedlmeier 1985]; methyl vinyl ketone + methyl viologen -> ? (less than 2% activity of that with ethyl vinyl ketone) [Sedlmeier 1985]; the enzyme shows no activity with different concentrations of NAD(P)H in 0.1 M phosphate buffer pH 7.0 and ethyl vinyl ketone as substrate [Sedlmeier 1985]; N-acetyl-S-acryloylcysteamine + methyl viologen -> ? [Sedlmeier 1985]
Cofactors in Clostridium kluyveri: FMN (contains 1.5 mol FMN) [Sedlmeier 1985]; he activity of the acryloyl-CoA reductase is not altered significantly by any of the following substances added in concentrations of 0.075 to 0.15 mM: FMN, FAD, AMP, ADP, ATP, NAD+, NADH, acetyl phosphate and co-enzyme A [Sedlmeier 1985]
Metals and ions in Clostridium kluyveri: does not contain iron [Sedlmeier 1985]
Inhibitors (-) in Clostridium kluyveri: ethyl acrylate (strong inhibitor of the reduction of ethyl vinyl ketone) [Sedlmeier 1985]
KM in Clostridium kluyveri: 0.00083 mM for acryloyl-CoA (in 0.1 M phosphate buffer pH 6.4, at 22°C) [Sedlmeier 1985]; 0.008 mM for (E)-2-butenoyl-CoA (in 0.1 M phosphate buffer pH 6.4, at 22°C) [Sedlmeier 1985]; 0.77 mM for ethyl vinyl ketone (in 0.1 M phosphate buffer pH 6.4, at 22°C) [Sedlmeier 1985]; 5.6 mM for acrolein (in 0.1 M phosphate buffer pH 6.4, at 22°C) [Sedlmeier 1985]; 35 mM for N-acetyl-S-acryloylcysteamine (in 0.1 M phosphate buffer pH 6.4, at 22°C) [Sedlmeier 1985]
Subunits in Clostridium kluyveri: homodimer (2 * 14200, SDS-PAGE) [Sedlmeier 1985]
Molecular weight in Clostridium kluyveri: 14200 Da (2 * 14200, SDS-PAGE) [Sedlmeier 1985]; 28400 Da (gel filtration) [Sedlmeier 1985]
pH optimum in Clostridium kluyveri: 5.9 (two optima at pH 5.9 and 6.4) [Sedlmeier 1985]; 6.4 (two optima at pH 5.9 and 6.4) [Sedlmeier 1985]
pH range in Clostridium kluyveri: 3.9-8.3 (the activity of the acryloyl-CoA reductase decreases to about 30% at pH 3.9 or pH 8.3, respectively) [Sedlmeier 1985]
pI in Clostridium kluyveri: 7.5 (isoelectric focusing) [Sedlmeier 1985]
Storage in Clostridium kluyveri: -18°C, 30% (w/v) ethylene glycol in 15 mM phosphate buffer pH 8.0, 1 year, 20% loss of activity [Sedlmeier 1985]
Oxidation stability in Clostridium kluyveri: the enzyme exhibits up to 11% and up to 16% residual activity after 19 days of exposure to air at pH 8.0 and 10°C and 30°C, respectively [Sedlmeier 1985]
Purification in Clostridium kluyveri: DEAE-Sepharose CL-6B column chromatography, phenyl-Sepharose CL-4B column chromatography, CM-Sephadex A-25 gel filtration, and Sephacryl S-200 gel filtration [Sedlmeier 1985]
Substrates and products in Anaerotignum propionicum: 3-buten-2-one + NADH + H+ -> ? [Hetzel 2003]; acryloyl-CoA + NADH + H+ => propanoyl-CoA + NAD+ [Hetzel 2003]; the enzyme complex also exhibits acyl-CoA dehydrogenase activity with propionyl-CoA or butyryl-CoA as electron donor and ferricenium hexafluorophosphate as acceptor. The enzyme also catalyses the oxidation of NADH by iodonitrosotetrazolium chloride (diaphorase activity) or by air, which leads to the formation of H2O2 (NADH oxidase activity) [Hetzel 2003]; acryloyl-CoA + NADH + H+ -> propanoyl-CoA + NAD+ [Kandasamy 2013]
Cofactors in Anaerotignum propionicum: FAD (contains 90% FAD (3-4 molecules)) [Hetzel 2003]; FMN (contains 10% FMN) [Hetzel 2003]; NADH [Hetzel 2003, Kandasamy 2013]; FAD [Kandasamy 2013]
Metals and ions in Anaerotignum propionicum: does not contain iron [Hetzel 2003]
KM in Anaerotignum propionicum: 0.002 mM for acryloyl-CoA (apparent value, in 50 mM Tris/HCl, pH 7.0, at 25°C) [Hetzel 2003]; 0.008 mM for NADH (using acryloyl-CoA as cosubstrate, in 50 mM Tris/HCl, pH 7.0, at 25°C) [Hetzel 2003]; 1.8 mM for 3-buten-2-one (apparent value, in 50 mM Tris/HCl, pH 7.0, at 25°C) [Hetzel 2003]
kcat in Anaerotignum propionicum: 3.5 s-1 for NADH (using acryloyl-CoA as cosubstrate, in 50 mM Tris/HCl, pH 7.0, at 25°C) [Hetzel 2003]; 4.5 s-1 for acryloyl-CoA (in 50 mM Tris/HCl, pH 7.0, at 25°C) [Hetzel 2003]; 29 s-1 for 3-buten-2-one (in 50 mM Tris/HCl, pH 7.0, at 25°C) [Hetzel 2003]
kcat/KM in Anaerotignum propionicum: 17 mM-1 s-1 for 3-buten-2-one (in 50 mM Tris/HCl, pH 7.0, at 25°C) [Hetzel 2003]; 440 mM-1 s-1 for NADH (using acryloyl-CoA as cosubstrate, in 50 mM Tris/HCl, pH 7.0, at 25°C) [Hetzel 2003]; 2300 mM-1 s-1 for acryloyl-CoA (in 50 mM Tris/HCl, pH 7.0, at 25°C) [Hetzel 2003]
Specific activity in Anaerotignum propionicum: 0.28 µmol/min/mg (cell-free extract, in 50 mM Tris/HCl, pH 7.0, at 25°C) [Hetzel 2003]; 0.79 µmol/min/mg (after purification, in 50 mM Tris/HCl, pH 7.0, at 25°C) [Hetzel 2003]; 0.02 µmol/min/mg (recombinant enzyme, in 0.1 M Tris pH 7.0, temperature not specified in the publication) [Kandasamy 2013]
Localisation in Anaerotignum propionicum: soluble [Hetzel 2003]
Source tissue in Anaerotignum propionicum: culture condition:L-alanine-grown cell [Hetzel 2003]
Subunits in Anaerotignum propionicum: homodimer (2 * 49000, SDS-PAGE) [Hetzel 2003]; homodimer (2 * 41440, MALDI-TOF mass spectrometry) [Hetzel 2003]
Molecular weight in Anaerotignum propionicum: 41440 Da (2 * 41440, MALDI-TOF mass spectrometry) [Hetzel 2003]; 49000 Da (2 * 49000, SDS-PAGE) [Hetzel 2003]; 600000 Da (native enzyme complex consisting of acryloyl-CoA reductase (two alpha subunits), (beta subunit), and (gamma subunit), gel filtration) [Hetzel 2003]
Cloning in Anaerotignum propionicum: expressed in Escherichia coli Rosetta-gami 2(DE3)pLysS (VK-23) cells [Kandasamy 2013]
Purification in Anaerotignum propionicum: ammonium sulfate precipitation, phenyl Sepharose column chromatography, Q-Sepharose column chromatography, and Uno Q6-Sepharose HP column chromatography [Hetzel 2003]
Substrates and products in Sulfurisphaera tokodaii: acryloyl-CoA + NADPH + H+ => propanoyl-CoA + NADP+ (100% specificity) [Teufel 2009]; less than 1% specificity for crotonyl-CoA [Teufel 2009]
Cofactors in Sulfurisphaera tokodaii: FAD [Teufel 2009]; NADPH [Teufel 2009]
Metals and ions in Sulfurisphaera tokodaii: Zn2+ (contains 0.8 mol of Zn2+ per mol of enzyme monomer) [Teufel 2009]
KM in Sulfurisphaera tokodaii: 0.01 mM for acryloyl-CoA (apparent value, Km less than 0.01 mM, recombinant enzyme, at pH 7.5 and 22°C) [Teufel 2009]; 0.036 mM for acryloyl-CoA (apparent value, recombinant enzyme, at pH 7.5 and 22°C) [Teufel 2009]
kcat in Sulfurisphaera tokodaii: 13 s-1 for acryloyl-CoA (apparent value, recombinant enzyme, at pH 7.5 and 22°C) [Teufel 2009]
Specific activity in Sulfurisphaera tokodaii: 4.6 µmol/min/mg (cell extract, at pH 7.5 and 22°C) [Teufel 2009]; 18.7 µmol/min/mg (after 4.1fold purification, at pH 7.5 and 22°C) [Teufel 2009]
Subunits in Sulfurisphaera tokodaii: monomer (1 * 40000, SDS-PAGE) [Teufel 2009]
Molecular weight in Sulfurisphaera tokodaii: 36000 Da (calculated from amino acid sequence) [Teufel 2009]; 40000 Da (1 * 40000, SDS-PAGE) [Teufel 2009]; 43000 Da (gel filtration) [Teufel 2009]
pH optimum in Sulfurisphaera tokodaii: 6 [Teufel 2009]
Cloning in Sulfurisphaera tokodaii: expressed in Escherichia coli Rosetta 2 (DE3) cells [Teufel 2009]
Purification in Sulfurisphaera tokodaii: heat precipitation and Ni2+-chelating Sepharose column chromatography [Teufel 2009]
Substrates and products in Metallosphaera sedula: acryloyl-CoA + NADPH + H+ => propanoyl-CoA + NADP+ [Teufel 2009]
Cofactors in Metallosphaera sedula: FAD [Teufel 2009]; NADPH [Teufel 2009]
Metals and ions in Metallosphaera sedula: Zn2+ (contains 0.8 mol of Zn2+ per mol of enzyme monomer) [Teufel 2009]
KM in Metallosphaera sedula: 0.01 mM for acryloyl-CoA (apparent value, Km less than 0.01 mM, recombinant enzyme, at pH 7.5 and 22°C) [Teufel 2009]; 0.036 mM for NADPH (apparent value, recombinant enzyme, at pH 7.5 and 22°C) [Teufel 2009]
kcat in Metallosphaera sedula: 13 s-1 for acryloyl-CoA (apparent value, recombinant enzyme, at pH 7.5 and 22°C) [Teufel 2009]
Specific activity in Metallosphaera sedula: 0.014 µmol/min/mg (cell extract, at pH 7.5 and 22°C) [Teufel 2009]; 2.9 µmol/min/mg (after 210fold purification, at pH 7.5 and 22°C) [Teufel 2009]
Subunits in Metallosphaera sedula: monomer (1 * 40000, SDS-PAGE) [Teufel 2009]
Molecular weight in Metallosphaera sedula: 40000 Da (1 * 40000, SDS-PAGE) [Teufel 2009]
Purification in Metallosphaera sedula: heat precipitation, Q Sepharose column chromatography, carboxymethylcellulose column chromatography, ammonium sulfate precipitation, phenyl-Sepharose column chromatography, and Resource-S gel filtration [Teufel 2009]
Substrates and products in Anaerotignum propionicum DSM 1682: acryloyl-CoA + NADH + H+ -> propanoyl-CoA + NAD+ [Kandasamy 2013]

Enzyme: EC 1.3.1.95: acrylyl-CoA reductase (NADH).
Class: Oxidoreductases > Acting on the CH-CH group of donors > With NAD+ or NADP+ as acceptor
Synonyms: Acr, acryloyl-CoA reductase, acryloyl-CoA reductase (NADPH), acryloyl-coenzyme A reductase
BRENDA pathways: CO2 fixation in Crenarchaeota; alanine metabolism; non-pathway related
KEGG pathways: Microbial metabolism in diverse environments; Propanoate metabolism
MetaCyc pathways: 3-hydroxypropanoate cycle; 3-hydroxypropanoate/4-hydroxybutanate cycle; acrylate degradation II; glyoxylate assimilation; pyruvate fermentation to propanoate II (acrylate pathway)
Protein in Clostridium kluyveri: studied in [Sedlmeier 1985]
Names used in Clostridium kluyveri: acryloyl-CoA reductase [Sedlmeier 1985]
Protein in Anaerotignum propionicum: studied in [Hetzel 2003]; acrA (G3KIM6) (alpha subunit) [Kandasamy 2013]
Names used in Anaerotignum propionicum: acryloyl-CoA reductase [Hetzel 2003, Kandasamy 2013]; Acr [Kandasamy 2013]
Protein in Sulfurisphaera tokodaii: studied in [Teufel 2009]
Names used in Sulfurisphaera tokodaii: acryloyl-CoA reductase [Teufel 2009]; acryloyl-CoA reductase (NADPH) [Teufel 2009]; acryloyl-coenzyme A reductase [Teufel 2009]
Protein in Metallosphaera sedula: studied in [Teufel 2009]
Names used in Metallosphaera sedula: acryloyl-CoA reductase [Teufel 2009]; acryloyl-CoA reductase (NADPH) [Teufel 2009]; acryloyl-coenzyme A reductase [Teufel 2009]
Protein in Anaerotignum propionicum DSM 1682: acrA (G3KIM6) (alpha subunit) [Kandasamy 2013]

References:
[Sedlmeier 1985] Sedlmeier, H.; Simon, H. Purification and some properties of an acryloyl-CoA reductase of Clostridium kluyveri (1985), Biol. Chem. Hoppe-Seyler, 366, 953-961.
[Hetzel 2003] Hetzel, M.; Brock, M.; Selmer, T.; Pierik, A.; Golding, B.; Buckel, W. Acryloyl-CoA reductase from Clostridium propionicum: An enzyme complex of propionyl-CoA dehydrogenase and electron-transferring flavoprotein (2003), Eur. J. Biochem., 270, 902-910.
[Teufel 2009] Teufel, R.; Kung, J.; Kockelkorn, D.; Alber, B.; Fuchs, G. 3-Hydroxypropionyl-coenzyme A dehydratase and acryloyl-coenzyme A reductase, enzymes of the autotrophic 3-hydroxypropionate/4-hydroxybutyrate cycle in the Sulfolobales (2009), J. Bacteriol., 191, 4572-4581.
[Kandasamy 2013] Kandasamy, V.; Vaidyanathan, H.; Djurdjevic, I.; Jayamani, E.; Ramachandran, K.; Buckel, W.; Jayaraman, G.; Ramalingam, S. Engineering Escherichia coli with acrylate pathway genes for propionic acid synthesis and its impact on mixed-acid fermentation (2013), Appl. Microbiol. Biotechnol., 97, 1191-1200.